# FSH signalling
Organism: Mus musculus
Source: CellChatDB v2

Ligand -> receptor pairs (+ joins subunits):
Fshb -> Fshr (secreted signaling; KEGG: mmu04080)
Cga -> Fshr (secreted signaling; KEGG: mmu04080)

Ligand-side genes: Cga (Glycoprotein hormones alpha chain); Fshb (Follitropin subunit beta)
Receptor genes: Fshr (Follicle-stimulating hormone receptor)